# Chlorocresol (NF/INN)
KEGG drug D03468

[Properties]
* Formula: C7H7ClO
* Exact mass: 142.0185
* Mol weight: 142.58

[Efficacy]
* Antiseptic, Disinfectant

[Comment]
* Same as: C14331

[Cross-references]
* CAS: 59-50-7
* PubChem: 17397606
* ChEBI: 34395
* PDB-CCD: 43M[PDBj]
* LigandBox: D03468
* J-GLOBAL: J4.604C
